Reaction: all-trans-retinal = 13-cis-retinal
Mass and charge balanced.

The same reaction in each source database:
- BiGG: All-trans-Retinal = Cis-13-retinal
- BiGG: Cis-13-retinal = All-trans-Retinal
- VMH: 13-cis-retinal => retinal
- VMH: retinal => 13-cis-retinal

Names: HMR 6672; RE2655

Source identifiers: BiGG HMR_6672, BiGG RE2655R, VMH HMR_6672, VMH RE2655R
MetaNetX MNXR103713
